# PIGM deficiency
KEGG variant 93183v1, Homo sapiens
Type: Loss of function
Gene: PIGM  GPI alpha-1,4-mannosyltransferase I, catalytic subunit

Variations:
mutations; OmimVar: 610273

Networks:
GPI-anchor biosynthesis (nt06018)

Diseases:
PIGM-congenital disorder of glycosylation (H01127)

References:
Almeida AM et al. Hypomorphic promoter mutation in PIGM causes inherited glycosylphosphatidylinositol deficiency. Nat Med 12:846-51 (2006) doi:10.1038/nm1410
